A KEGG ortholog group

Functional classification:
* KEGG Orthology (KO) > Brite Hierarchies > Protein families: genetic information processing > Transcription machinery
* Transcription machinery > Prokaryotic type > Bacterial type > Other transcription-related factors > Transcription elongation factors

The ortholog described above: transcription elongation factor GreA
KEGG ortholog K03624
Symbol: greA

Genes in model organisms:
* Escherichia coli K-12 MG1655: greA
* Bacillus subtilis subsp. subtilis 168: greA
* Mycobacterium tuberculosis H37Rv: greA
* Pseudomonas aeruginosa PAO1: greA

Cross-references:
* COG: COG0782

References:
* Rutherford ST et al. Effects of DksA, GreA, and GreB on transcription initiation: insights into the mechanisms of factors that bind in the secondary channel of RNA polymerase. J Mol Biol 366:1243-57 (2007) doi:10.1016/j.jmb.2006.12.013
* Hogan BP et al. Transcript cleavage by Thermus thermophilus RNA polymerase. Effects of GreA and anti-GreA factors. J Biol Chem 277:967-75 (2002) doi:10.1074/jbc.M108737200
